Possible Homo sapiens genes, matched automatically to the figure's text: USP9X, USP46, USP14, USP12, USP13, USP33, DCX, ROBO1, USP8, SLIT1, SLIT2, USP36, USP4, USP7, STAT1, USP18, USP22, USP39, MYD88, USP48, TRAF6, CYLD

Caption: (A) USP9X is associated with microtubule-associated protein DCX and USP33 regulates axonal guidance receptor Robo1 and Slit 1/2 pathway. (B) USP9X, USP12, USP13, Ataxin-3, and UCH-L1 are directly or indirectly involved in the regulation of various neurodegenerative disorders. (C) USP8 interacts with synaptic protein SHANK3, USP14 stabilizes GABAARs to regulate NMJ & muscle development, USP46 regulates AMPARs to modulate the synaptic plasticity and UCH-L1 is involved in regulation of synaptic development, synaptic function, synaptic plasticity and synaptic transmission. (D) USP18 causes microglial quiescence and regulates IFN signaling via Stat 1. (E) USP4, USP7, USP9X, USP13, USP22, USP39, and USP48 are highly expressed in human gliomas and regulates cell survival. USP17 expression is low in gliomas and reduces tumorigenesis. (F) USP36 regulates Nedd 4-2, an E3 ligase of TrKA, involved in axonal growth and survival, whereas USP4 regulates GPCR and stabilizes TRAF6 in NF-κB pathway. CYLD is involved in the regulation of neuro-inflammation via NF-κB pathway.
Paper: Critical Roles of Deubiquitinating Enzymes in the Nervous System and Neurodegenerative Disorders. Soumyadip Das, et al. Mol Cells. 2020 Mar 31;43(3):203-214. PMC7103888, F2
Pathway figure: Critical Roles of Deubiquitinating Enzymes in the Nervous System and Neurodegenerative Disorders
